# UBE2D2 (ubiquitin conjugating enzyme E2 D2)

Organism: Homo sapiens
Source: UbiBrowser, known E3 ligase substrates

E3 family: Other

Substrates (1):
- CDKN1B (cyclin dependent kinase inhibitor 1B): We observed that both p27-Cdc34 and p27-UbcH5b retained the classical K48 ubiquitin linkage during consecutive ubiquitination; PMID 19123975
